Fnr regulon
Erwinia amylovora ATCC 49946, RegPrecise 3

Biological process: Energy metabolism; Anaerobic metabolism
Effector: Oxygen
Regulator family: CRP
Regulator locus tag: EAM_1775
Regulog: Fnr - Enterobacteriales
Regulator type: Transcription factor
Regulation mode: activator (repressor)
Size: 43 genes in 20 operons
Method: comparative genomics reconstruction; positions are relative to the first gene's start codon

Regulated operons:
Operon ackA
  Site: TTGCTTTCGGACAA at -119 (score 3.9)
  ackA (EAM_2301): Acetate kinase (EC 2.7.2.1)
Operon atpI-atpB-atpE-atpF-atpH-atpA-atpG-atpD-atpC
  Site: TCGATTGAAATCAC at -124 (score 3.9)
  atpI (EAM_3481): ATP synthase protein I
  atpB (EAM_3480): ATP synthase A chain (EC 3.6.3.14)
  atpE (EAM_3479): ATP synthase C chain (EC 3.6.3.14)
  atpF (EAM_3478): ATP synthase B chain (EC 3.6.3.14)
  atpH (EAM_3477): ATP synthase delta chain (EC 3.6.3.14)
  atpA (EAM_3476): ATP synthase alpha chain (EC 3.6.3.14)
  atpG (EAM_3475): ATP synthase gamma chain (EC 3.6.3.14)
  atpD (EAM_3474): ATP synthase beta chain (EC 3.6.3.14)
  atpC (EAM_3473): ATP synthase epsilon chain (EC 3.6.3.14)
Operon ndh
  Site: TTGACCAGCATCAA at -146 (score 4.2)
  ndh (EAM_1473): NADH dehydrogenase (EC 1.6.99.3)
Operon dcuS-dcuR
  Site: TTGCTTAAGATCGT at -115 (score 3.4)
  dcuS (EAM_1542): Fumarate respiration sensor kinase protein DcuS
  dcuR (EAM_1541): Fumarate respiration transcriptional regulator DcuR
Operon ompW
  Site: TTGATCTAAATCAA at -160 (score 5.4)
  ompW (EAM_1884): outer membrane protein W; colicin S4 receptor; putative transporter
Operon ybhK
  Site: TTGATATATAGCGA at -88 (score 4)
  ybhK (EAM_1217): Predicted transferase, NAD(P)-binding
Operon moeA-moeB
  Site: CTGTGATAAATCAG at -244 (score 3.5)
  moeA (EAM_1284): Molybdopterin biosynthesis protein MoeA
  moeB (EAM_1283): Molybdopterin biosynthesis protein MoeB
Operon acnA
  Site: TGGATGTAAATCAA at 37 (score 4.4)
  acnA (EAM_1866): Aconitate hydratase (EC 4.2.1.3); 2-methylisocitrate dehydratase (EC 4.2.1.99)
Operon moaA-moaB-moaC-moaD-moaE
  Site: TCGCTATATATCAA at -212 (score 4.2)
  moaA (EAM_1218): Molybdenum cofactor biosynthesis protein MoaA
  moaB (EAM_1219): Molybdenum cofactor biosynthesis protein MoaB
  moaC (EAM_1220): Molybdenum cofactor biosynthesis protein MoaC
  moaD (EAM_1221): Molybdenum cofactor biosynthesis protein MoaD
  moaE (EAM_1222): Molybdenum cofactor biosynthesis protein MoaE
Operon ysgA
  Site: TTAATCAAAATGAA at -199 (score 3.6)
  ysgA (EAM_0199): Predcited carboxymethylenebutenolidase (EC 3.1.1.45)
Operon gltA
  Site: ATGATACTCATCAG at -171 (score 3.7)
  gltA (EAM_1167): Citrate synthase (EC 2.3.3.1)
Operon nrdD
  Site: TTGCTTCAGGTCAA at -106 (score 4.2)
  nrdD (EAM_3059): Ribonucleotide reductase of class III (anaerobic), large subunit (EC 1.17.4.2)
Operon ung
  Site: TTGATGCAAATCAA at -177 (score 4.9)
  ung (EAM_2526): Uracil-DNA glycosylase (EC 3.2.2.27)
Operon pfkA
  Site: ATTATTTGCATCAA at -31 (score 4)
  pfkA (EAM_0103): 6-phosphofructokinase (EC 2.7.1.11)
Operon ssuA-ssuD-ssuC-ssuB
  Site: TTGTCTAAAGTCAT at 9 (score 3.7)
  ssuA (EAM_1364): Sulfonate ABC transporter, periplasmic sulfonate-binding protein ssuA / Alkanesulfonates-binding protein
  ssuD (EAM_1363): Alkanesulfonate monooxygenase (EC 1.14.14.5)
  ssuC (EAM_1362): Alkanesulfonates transport system permease protein
  ssuB (EAM_1361): Alkanesulfonates ABC transporter ATP-binding protein / Sulfonate ABC transporter, ATP-binding subunit SsuB
Operon cyoA-cyoB-cyoC-cyoD-cyoE
  Site: GTTATTTAAATCAG at -207 (score 3.7)
  cyoA (EAM_0985): Cytochrome O ubiquinol oxidase subunit II (EC 1.10.3.-)
  cyoB (EAM_0984): Cytochrome O ubiquinol oxidase subunit I (EC 1.10.3.-)
  cyoC (EAM_0983): Cytochrome O ubiquinol oxidase subunit III (EC 1.10.3.-)
  cyoD (EAM_0982): Cytochrome O ubiquinol oxidase subunit IV (EC 1.10.3.-)
  cyoE (EAM_0981): Heme O synthase, protoheme IX farnesyltransferase (EC 2.5.1.-) COX10-CtaB
Operon aspA-dcuA
  Site: TTGATATAACACGA at -194 (score 4)
  aspA (EAM_0416): Aspartate ammonia-lyase (EC 4.3.1.1)
  dcuA (EAM_0415): C4-dicarboxylate transporter DcuA
Operon ubiC-ubiA
  Site: CTGATATTAGTCAT at -194 (score 3.8)
  ubiC (EAM_0260): Chorismate--pyruvate lyase (EC 4.1.3.40)
  ubiA (EAM_0261): 4-hydroxybenzoate polyprenyltransferase (EC 2.5.1.-)
Operon arcA
  Site: TTGATGCAGGTCAA at -399 (score 4.5)
  arcA (EAM_0640): Aerobic respiration control protein arcA
Operon gnd
  Sites: TTCTCTTAAGTCAA at -264 (score 3.8); TTTTTTTTAAACAA at -169 (score 4)
  gnd (EAM_2150): 6-phosphogluconate dehydrogenase, decarboxylating (EC 1.1.1.44)
